Pathway figure: IL-33/ST2 pathway and its conceptual role following ischemic stroke
Paper: Role of Interleukin1 receptor-like 1 (ST2) in cerebrovascular disease. Cristina Sastre, et al. Neurocrit Care. ;35(3):887-893. PMC8805653, F1
Text mining of the figure suggests these Homo sapiens genes: IL33, MYD88, IL1RAP, IRAK1, IRAK4, TRAF6, TLR4

Caption: A) The main components of the IL-33/ST2 axis are shown. Once released, IL-33 binds the ST2L receptor and the IL-1RAP co-receptor. ST2L and IL-1RAP then recruit intracellular MyD88, which prevents is activity in TLR4-mediated, pro-inflammatory signaling. In this model, IL-33 is anti-inflammatory and when sST2 level is high, this prevents IL-33 signaling. The decoy receptor sST2 is therefore pro-inflammatory.B) A conceptual depiction of the phases of the inflammatory response after acute CNS injury. Immune cells are activated during the initiation phase, when DAMPs are released and bind to TLR4 receptors. In the first few days after CNS injury, the pro-inflammatory immune response is further amplified, which is characterized by systemic release of cytokines and recruitment of peripheral innate immune cells, including neutrophils and macrophages. The activity of these cells leads to blood-brain barrier disruption and brain edema. Subsequently, this is followed by a resolution phase where an anti-inflammatory immune response promotes the clearance of debris and establishes a substrate for subsequent neural repair. Existing data suggests that sST2 can amplify the pro-inflammatory phase and potential forestall the transition to reparative immune responses, making this pathway of interest from a therapeutic standpoint. Images created with BioRender.com.
